Reaction: (4aS,6R)-4a-hydroxy-L-erythro-5,6,7,8-tetrahydrobiopterin + L-tyrosine = (6R)-5,6,7,8-tetrahydrobiopterin + O2 + L-phenylalanine
Mass and charge balanced.
Compounds:
- (4aS,6R)-4a-hydroxy-L-erythro-5,6,7,8-tetrahydrobiopterin (MNXM31340; chebi:15642), C9H15N5O4, charge 0, SMILES C[C@H](O)[C@H](O)[C@H]1CNC2=NC(N)=NC(=O)[C@]2(O)N1
- L-tyrosine (MNXM76; chebi:58315), C9H11NO3, charge 0, SMILES [NH3+][C@@H](CC1=CC=C(O)C=C1)C(=O)[O-]
- (6R)-5,6,7,8-tetrahydrobiopterin (MNXM725468; chebi:136570), C9H15N5O3, charge 0, SMILES CC(O)C(O)[C@H]1CNC2=C(N1)C(=O)NC(N)=N2
- O2 (MNXM735438; chebi:15379), O2, charge 0, SMILES O=O
- L-phenylalanine (MNXM741664; chebi:58095), C9H11NO2, charge 0, SMILES [NH3+][C@@H](CC1=CC=CC=C1)C(=O)[O-]

The same reaction in each source database:
- MetaCyc: L-phenylalanine + dioxygen + 5,6,7,8-tetrahydrobiopterin => L-tyrosine + a 4a-hydroxytetrahydrobiopterin
- ModelSEED: O2 + L-Phenylalanine + TETRA-H-BIOPTERIN = L-Tyrosine + 4alpha-hydroxy-5,6,7,8-tetrahydrobiopterin

Names: phenylalanine 4-hydroxylase; L-phenylalanine,tetrahydrobiopterin:oxygen oxidoreductase (4-hydroxylating); PHENYLALANINE-4-MONOOXYGENASE-RXN.c; phenylalaninase; phenylalanine 4-monooxygenase; phenylalanine hydroxylase
EC numbers: 1.14.16.1 (phenylalanine 4-monooxygenase)
Source identifiers: MetaCyc RXN66-569, ModelSEED rxn20538
MetaNetX MNXR140128
